Augmenting Microarray Data with Literature-Based Knowledge to Enhance Gene Regulatory Network Inference
Augmenting Microarray Data with Literature-Based Knowledge to Enhance Gene Regulatory Network Inference. Guocai Chen, et al. PLoS Comput Biol. 2014 Jun;10(6):e1003666. PMC4055569, F8

Interactions are defined by predications extracted from MEDLINE citations and weighted based on microarray data. Red node color signifies induction or activation of p53 while blue signifies suppression or deactivation and yellow indicates genes that do not act directly onto p53. Red arrows show induction/activation. Blue arrows show inhibition. Size of a node corresponds to the number of connections to other nodes.

Automatic matches of the figure's words to Homo sapiens gene names (unchecked): PCNA, FASN, STAT3, MYCN, TP73, MTOR, NANOG, DAXX, EGF, FOXN3, CCNG1, JUN, CFLAR, TP53, BCL6, BIK, CRK, PTEN, BAX, TNF, ATM, CDK2, MDM2
